Organism: Azoarcus sp. EbN1
Source: RegPrecise 3
Regulator type: Transcription factor
Regulation mode: repressor
Size: 1 genes in 1 operons
Method: comparative genomics reconstruction; positions are relative to the first gene's start codon

Regulated operons:
Operon nrdJa
  Site: CTACTACATATAGTAC at -140 (score 4.8)
  nrdJa (ebA4850): Ribonucleotide reductase of class II (coenzyme B12-dependent) (EC 1.17.4.1)

Regulon: NrdR regulon
Biological process: Deoxyribonucleotide biosynthesis
Effector: Deoxyribonucleotides
Regulator family: NrdR
Regulator locus tag: ebA1044
Regulog: NrdR - Various betaproteobacteria
